MNXR103855: RE3260

Reaction: UDP (MNXM1102128) + H(+) (MNXM1) + 12-hydroxy-13-O-D-glucuronoside-octadec-9Z-enoate (MNXM729331) = UDP-alpha-D-glucuronate (MNXM1104890) + 12,13-dihydroxy-(9Z)-octadecenoate (MNXM1370724)
Mass and charge balanced.
Compounds:
- UDP (MNXM1102128; chebi:58223), C9H11N2O12P2, charge -3, SMILES O=C1C=CN([C@@H]2O[C@H](COP(=O)([O-])OP(=O)([O-])[O-])[C@@H](O)[C@H]2O)C(=O)N1
- H(+) (MNXM1; mnx:PROTON), H, charge 1, SMILES [H+]
- 12-hydroxy-13-O-D-glucuronoside-octadec-9Z-enoate (MNXM729331; biggM:CE2305), C24H40O10, charge -2, SMILES CCCCC[C@H](O)[C@H](CC=CCCCCCCCC(=O)[O-])O[C@H]1O[C@H](C(=O)[O-])[C@H](O)[C@H](O)[C@@H]1O
- UDP-alpha-D-glucuronate (MNXM1104890; chebi:58052), C15H19N2O18P2, charge -3, SMILES O=C1C=CN([C@@H]2O[C@H](COP(=O)([O-])OP(=O)([O-])O[C@H]3O[C@H](C(=O)[O-])[C@@H](O)[C@H](O)[C@H]3O)[C@@H](O)[C@H]2O)C(=O)N1
- 12,13-dihydroxy-(9Z)-octadecenoate (MNXM1370724; chebi:84028), C18H33O4, charge -1, SMILES CCCCCC(O)C(O)C/C=C\CCCCCCCC(=O)[O-]

The same reaction in each source database:
- BiGG RE3260R (RE3260): H+ + UDP C9H11N2O12P2 + 12-hydroxy-13-O-D-glucuronoside-octadec-9Z-enoate = UDP-D-glucuronate + 12,13-hydroxyoctadec-9(Z)-enoate
